PTPRE (protein tyrosine phosphatase, receptor type, E)
Signalling relations curated in SPIKE. Organism: Homo sapiens.

- Interacts with: PTPRE [PMID 15978577]; PTPRE [PMID 15978577]